Regulon: FadR regulon
Species: Mannheimia succiniciproducens MBEL55E
Database: RegPrecise 3
Biological process: Fatty acid degradation
Effector: Palmitoyl-CoA; Oleoyl-CoA
Regulator family: GntR/Others
Regulator locus tag: MS0431
Regulog: FadR - Pasteurellales
Regulator type: Transcription factor
Regulation mode: repressor (activator)
Size: 2 genes in 2 operons
Method: comparative genomics reconstruction; positions are relative to the first gene's start codon

Regulated operons:
Operon fabA
  Site: AACTGGTCTGAACAGAT at -130 (score 6.1)
  fabA (MS1194): 3-hydroxydecanoyl-[acyl-carrier-protein] dehydratase (EC 4.2.1.60)
Operon fadL
  Site: TACTGGTCTGAACTCTT at -120 (score 6.2)
  fadL (MS0638): Long-chain fatty acid transport protein
